Reaction: (5Z,8Z,11Z,14Z)-eicosatetraenoate + NADPH = NADP(+) + levopimaradienal + H2O
Not balanced or not checked.

The same reaction in each source database:
- ModelSEED: H2O + NADP + levopimaradienal = NADPH + Arachidonate

Names: aldehyde dehydrogenase [NAD(P)+]; ALDEHYDE-DEHYDROGENASE-NADORNOP+-RXN.c.metaexp.ARACHIDONIC_ACID_CPD-8707_NADP_NADPH; ALDH; aldehyde:NAD(P)+ oxidoreductase; aldehyde dehydrogenase [NAD(P)(+)]
EC numbers: 1.2.1.5 (aldehyde dehydrogenase [NAD(P)(+)])
Source identifiers: ModelSEED rxn36379
MetaNetX MNXR181697
